Data on one enzyme class from the literature (BRENDA)
Reaction: ATP + 2-dehydro-D-gluconate = ADP + 6-phospho-2-dehydro-D-gluconate

Natural substrates and products:
- ATP + 2-dehydro-D-gluconate -> ADP + 2-dehydro-6-phosphogluconate (part of the 2-ketogluconate utilization operon); Pseudomonas aeruginosa [Swanson 2000]
- ATP + 2-dehydro-D-gluconate <=> ADP + 6-phospho-2-dehydro-D-gluconate; Cupriavidus necator [Sanchez-Moreno 2019]

Substrates and products:
- the substrate specificity analysis reveals that three ketoacids (2-dehydro-3-deoxy-D-gluconate, 2-dehydro-D-gulonate, and 2-dehydro-3-deoxy-D-gulonate) with structures close to the natural substrate (2-dehydro-D-gluconate) are successfully phosphorylated at an efficiency lower than or comparable to 2-dehydrogluconate, as depicted by the measured kinetic constant values. Assay method optimization, overview; Cupriavidus necator [Sanchez-Moreno 2019]
- ATP + 2-dehydro-D-gluconate -> ADP + 2-dehydro-6-phosphogluconate; Pseudomonas aeruginosa [Swanson 2000]
- ATP + 2-dehydro-D-gluconate -> ADP + 2-dehydro-6-phosphogluconate (i.e. 2-dehydro-D-gluconate); Cupriavidus necator [Nandadasa 1974]
- ATP + 2-dehydro-D-gluconate -> ADP + 2-dehydro-6-phosphogluconate (i.e. 2-dehydro-D-gluconate; product: i.e. 6-phospho-2-dehydro-D-gluconate); Klebsiella aerogenes [Frampton 1961]
- ATP + 2-dehydro-D-gluconate -> ADP + 6-phospho-2-dehydro-D-gluconate; Cupriavidus necator [Sanchez-Moreno 2019]
- ATP + 2-dehydro-D-gluconate <=> ADP + 6-phospho-2-dehydro-D-gluconate (preferred substrate); Cupriavidus necator [Sanchez-Moreno 2019]
- ATP + 2-dehydro-D-gulonate <=> ADP + 6-phospho-2-dehydro-D-gulonate; Cupriavidus necator [Sanchez-Moreno 2019]
- ATP + 2-keto-3-deoxy-D-gluconate -> ADP + ?; Cupriavidus necator [Sanchez-Moreno 2019]
- ATP + 2-keto-3-deoxy-D-gulonate -> ADP + ?; Cupriavidus necator [Sanchez-Moreno 2019]
- ATP + 2-keto-D-gulonate -> ADP + ?; Cupriavidus necator [Sanchez-Moreno 2019]

Metals and ions:
- Mg2+ (absolutely required for activity); Klebsiella aerogenes [Frampton 1961]
- Mg2+ (required); Cupriavidus necator [Sanchez-Moreno 2019]

Activators (+):
- EDTA (stimulates); Klebsiella aerogenes [Frampton 1961]
- glutathione (stimulates); Klebsiella aerogenes [Frampton 1961]

KM:
- steady-state kinetics of the recombinant enzyme; Cupriavidus necator [Sanchez-Moreno 2019]
- 0.073 mM for ATP (pH 8.0, temperature not specified in the publication); Cupriavidus necator [Sanchez-Moreno 2019]
- 0.35 mM for 2-dehydro-D-gluconate (pH 8.0, temperature not specified in the publication); Cupriavidus necator [Sanchez-Moreno 2019]
- 1.4 mM for 2-keto-3-deoxy-D-gluconate (pH 8.0, temperature not specified in the publication); Cupriavidus necator [Sanchez-Moreno 2019]
- 25 mM for 2-keto-3-deoxy-D-gulonate (pH 8.0, temperature not specified in the publication); Cupriavidus necator [Sanchez-Moreno 2019]
- 4 mM for 2-keto-D-gulonate (pH 8.0, temperature not specified in the publication); Cupriavidus necator [Sanchez-Moreno 2019]
- 4.6 mM for 2-dehydro-D-gluconate (pH 7.5, 37°C); Klebsiella aerogenes [Frampton 1961]

kcat:
- 1.1 s-1 for 2-keto-D-gulonate (pH 8.0, temperature not specified in the publication); Cupriavidus necator [Sanchez-Moreno 2019]
- 10.2 s-1 for 2-keto-3-deoxy-D-gluconate (pH 8.0, temperature not specified in the publication); Cupriavidus necator [Sanchez-Moreno 2019]
- 2.1 s-1 for 2-keto-3-deoxy-D-gulonate (pH 8.0, temperature not specified in the publication); Cupriavidus necator [Sanchez-Moreno 2019]
- 5.71 s-1 for ATP (pH 8.0, temperature not specified in the publication); Cupriavidus necator [Sanchez-Moreno 2019]
- 5.8 s-1 for 2-dehydro-D-gluconate (pH 8.0, temperature not specified in the publication); Cupriavidus necator [Sanchez-Moreno 2019]

kcat/KM:
- 0.083 mM-1 s-1 for 2-keto-3-deoxy-D-gulonate (pH 8.0, temperature not specified in the publication); Cupriavidus necator [Sanchez-Moreno 2019]
- 0.246 mM-1 s-1 for 2-keto-D-gulonate (pH 8.0, temperature not specified in the publication); Cupriavidus necator [Sanchez-Moreno 2019]
- 16.77 mM-1 s-1 for 2-dehydro-D-gluconate (pH 8.0, temperature not specified in the publication); Cupriavidus necator [Sanchez-Moreno 2019]
- 7.37 mM-1 s-1 for 2-keto-3-deoxy-D-gluconate (pH 8.0, temperature not specified in the publication); Cupriavidus necator [Sanchez-Moreno 2019]
- 78.22 mM-1 s-1 for ATP (pH 8.0, temperature not specified in the publication); Cupriavidus necator [Sanchez-Moreno 2019]

Specific activity:
- 8.083 µmol/min/mg; Klebsiella aerogenes [Frampton 1961]
- 8.7 µmol/min/mg (purified recombinant His-tagged enzyme, pH 8.0, 37°C); Cupriavidus necator [Sanchez-Moreno 2019]

Function:
- physiological function (2-ketogluconate kinase (KGUK) is involved in the glucose and 2-ketogluconate catabolism of several aerobic bacteria, but relatively few bacterial species are able to utilize 2-ketogluconate as the sole carbon source for growth and energy provision); Cupriavidus necator [Sanchez-Moreno 2019]

Subunits:
- x * 32600, deduced from nucleotide sequence; Pseudomonas aeruginosa [Swanson 2000]
- x * 35700, recombinant His-tagged enzyme, SDS-PAGE; Cupriavidus necator [Sanchez-Moreno 2019]
- x + 32000, recombinant 2-keto-gluconokinase, SDS-PAGE; Pseudomonas aeruginosa [Swanson 2000]

Molecular weight:
- 32600 Da (x * 32600, deduced from nucleotide sequence); Pseudomonas aeruginosa [Swanson 2000]

pH optimum:
- 7.6 (assay at); Cupriavidus necator [Nandadasa 1974]
- 7.9-8; Klebsiella aerogenes [Frampton 1961]
- 8 (assay at); Cupriavidus necator [Sanchez-Moreno 2019]

Temperature optimum:
- 37 °C (assay at); Klebsiella aerogenes, Cupriavidus necator [Frampton 1961, Sanchez-Moreno 2019]

Stability:
- activity is lost upon dialysis; Klebsiella aerogenes [Frampton 1961]
- the enzyme is stabilized by storage in an imidazole solution which is removed just before use; Cupriavidus necator [Sanchez-Moreno 2019]
- the enzyme is unstable in its pure form; Cupriavidus necator [Sanchez-Moreno 2019]

Storage:
- -14°C, 14 months, 40% loss of activity; Klebsiella aerogenes [Frampton 1961]

Cloning:
- expression in Escherichia coli BL21(DE3); Cupriavidus necator [Sanchez-Moreno 2019]
- expression of 2-ketogluconokinase gene kguK in Escherichia coli; Pseudomonas aeruginosa [Swanson 2000]
- gene kguK, recombinant expression of His-tagged enzyme in Escherichia coli strain BL21(DE3) pLysS; Cupriavidus necator [Sanchez-Moreno 2019]

Purification:
- recombinant His-tagged enzyme from Escherichia coli strain BL21(DE3) pLysS by nickel affinity chromatography and desalting gel filtration; Cupriavidus necator [Sanchez-Moreno 2019]

Enzyme: EC 2.7.1.13: dehydrogluconokinase.
Class: Transferases > Transferring phosphorus-containing groups > Phosphotransferases with an alcohol group as acceptor
Synonyms: 2-ketogluconate kinase, 2-ketogluconokinase, ketogluconokinase, ketogluconokinase (phosphorylating), kinase, ketoglucono-(phosphorylating)
BRENDA pathways: Entner Doudoroff pathway; degradation of sugar acids; sulfated glycosaminoglycan metabolism
KEGG pathways: Microbial metabolism in diverse environments; Pentose phosphate pathway
MetaCyc pathways: 3,6-anhydro-alpha-L-galactopyranose degradation; 4-deoxy-L-threo-hex-4-enopyranuronate degradation; D-fructuronate degradation; D-galacturonate degradation I; Entner-Doudoroff pathway III (semi-phosphorylative); alginate degradation; glucose degradation (oxidative)
Protein:
- Klebsiella aerogenes, Pseudomonas aeruginosa [Frampton 1961, Swanson 2000]
- H16, also known as Alcaligenes eutrophus, enzyme is induced during growth on 2-ketogluconate; Cupriavidus necator [Nandadasa 1974]
- kguK (Q0K080) (kguK (Q0K080): i.e. Ralstonia eutropha strain H16); Cupriavidus necator [Sanchez-Moreno 2019]
Names used:
- see also EC 2.7.1.45; Cupriavidus necator [Sanchez-Moreno 2019]
- 2-dehydrogluconokinase; Cupriavidus necator [Sanchez-Moreno 2019]
- 2-ketogluconate kinase; Cupriavidus necator [Sanchez-Moreno 2019]
- KGUK; Cupriavidus necator [Sanchez-Moreno 2019]
- KGUKCnec; Cupriavidus necator [Sanchez-Moreno 2019]

References:
[Frampton 1961] Frampton, E.W.; Wood, W.A. Purification and properties of 2-ketogluconokinase from Aerobacter aerogenes (1961), J. Biol. Chem., 236, 2578-2580.
[Nandadasa 1974] Nandadasa, H.G.; Andreesen, M.; Schlegel, H.G. The utilization of 2-ketogluconate by Hydrogenomonas eutropha H 16 (1974), Arch. Microbiol., 99, 15-23.
[Swanson 2000] Swanson, B.L.; Hager, P.; Phibbs, P.Jr.; Ochsner, U.; Vasil, M.L.; Hamood, A.N. Characterization of the 2-ketogluconate utilization operon in Pseudomonas aeruginosa PAO1 (2000), Mol. Microbiol., 37, 561-573.
[Sanchez-Moreno 2019] Sanchez-Moreno, I.; Trachtmann, N.; Ilhan, S.; Helaine, V.; Lemaire, M.; Guerard-Helaine, C.; Sprenger, G.A. 2-Ketogluconate kinase from Cupriavidusnecator H16 purification, characterization, and exploration of its substrate specificity (2019), Molecules, 24, 2393 .